Caption: Model of two distinct folding pathways to form a nuclease-resistant RNA structure. (A and B) Plant-virus xrRNA folding: (A) Secondary structure diagram of ST9a xrRNA and (B) proposed three-step folding pathway based on the crystal structures of plant-virus xrRNAs in the SL and PK states. (C and D) Flavivirus xrRNA folding: (C) Secondary structure diagram of ZIKV xrRNA and (D) proposed three-step folding pathway. In both cases, positioning of the 5′ end before ring closure ensures that the protective ring forms around the 5′ end within the context of an entire viral genome
Paper: A conserved viral RNA fold enables nuclease resistance across kingdoms of life. Jeanine G Gezelle, et al. Nucleic Acids Res. 2025 Sep 09;53(16). PMC12397905, F7
Pathway figure: Two distinct folding pathways to form a nuclease-resistant RNA structure
